EC 2.7.1.204, protein-Npi-phosphohistidine---D-galactose phosphotransferase (SABIO-RK enzyme)
Other names: D-galactose PTS permease
Class: Transferases > Transferring phosphorous-containing groups > Phosphotransferases with an alcohol group as acceptor

Reactions measured:
- Protein N-phosphohistidine + Galactose <-> Protein histidine + Galactose 6-phosphate